Regulated operon: resABCDE
Species: Bacillus subtilis 168
Database: DBTBS 4.1

Genes; Synonyms; Direction; Genome position; function, COG ID and conserved groups, where given
resA; ypxA; -; 2420804..2421343; COG1225O
resB; ypxB; -; 2419179..2420807; COG1333O
resC; ypxC; -; 2417984..2419159; COG0755O; resC-BAC
resD; ypxD; -; 2417181..2417903; COG0745TK; resD-BAC-1 resD-BAC-2
resE; ypxE; -; 2415415..2417184; COG5002T
Operon evidence: Northern blotting
Reference: Sun G, et al. (1996), Sorokin A, et al. (1993), Azevedo V, et al. (1993)
Comments: Internal promoter in front of resD, leading to a 2.5 kb transcript. Azevedo found a 7.0 kb transcript that started upstream of ypuL (in front of resA), as well as a shorter 0.7 kb transcript corresponding to ypuL only. The transcripts detected by Azevedo and Sun both had a length of 7 kb, which is 1 kb longer than needed for a resABCDE operon. In addition, Azevedo found that a probe for ypuL hybridizes to the 7 kb transcript, indicating that the transcript corresponds to ypuL-resABCDE. Such a transcript agrees well with the length of 7 kb measured by Northern blotting. However, Sun's primer extension experiment showed a single promoter just in front of resA.
Binding factor
Regulation; Location; Absolute position; Binding seq.(cis-element); Experimental evidence
PhoP; Positive; -72:-6; 2421381..2421448; ACGCTTTCTAAATTTCACATAACCTTCAAAAAGTAAGAAATGTGAAATGAACGTGCAATGATATAATT
Birkey SM, et al. (1998): GS FT
ResD; Positive; ND; ND; ND
Sun G, et al. (1996): DB Nakano MM, et al. (2001): RG
SigA; Promoter; -51:+4; 2421371..2421425; CTTCAAAAAGTAAGAAATGTGAAATGAACGTGCAATGATATAATTGAATGGATCT
Sun G, et al. (1996): PE
PhoP; Negative; -45:+25; 2417903..2417972; CGACACAGTTCTCAAACTTTCTCACGATTTGATAAAATGAAAGTAACAGAAGGAAAGCAGGGGGAAAACA
Birkey SM, et al. (1998): GS FT
SigA; Promoter; -43:+5; 2417923..2417970; ACACAGTTCTCAAACTTTCTCACGATTTGATAAAATGAAAGTAACAGA
Sun G, et al. (1996): PE
Terminator sequence; Absolute position; Position from stop codon; Free energy [kcal/mol]
Downstream of
AGAAACACCCGCTGACTGAGCGGGTGTTTTTTTAATAGCCA >>>>>>>> <<<<<<<<
resE
